# CHKB
Type: protein
Organism: Homo sapiens
Identifier: Q9Y259
Protein name: Choline/ethanolamine kinase

Curated causal relations that act on it:
- PKA (protein family: PRKACA, PRKACG, PRKACB) up-regulates the activity of CHKB by phosphorylation at Ser40 (PKRRRASsLSRDAER), Ser39 (TPKRRRAsSLSRDAE).
  Evidence (PMID 27149373): Choline kinase beta (CKbeta) is one of the CK isozymes involved in the biosynthesis of phosphatidylcholine.   This study provides evidence for CKβ phosphorylation by protein kinase A (PKA). Phosphorylation sites were located on CKβ residues serine-39 and serine-40 as determined by mass spectrometry and site-directed mutagenesis. Phosphorylation increased the catalytic efficiencies for the substrates choline and ATP about 2-fold, without affecting ethanolamine phosphorylation, and the S39D/S40D CKβ phosphorylation mimic behaved kinetically very similar.
- PRKACA (cAMP-dependent protein kinase catalytic subunit alpha) up-regulates the activity of CHKB by phosphorylation at Ser39 (TPKRRRAsSLSRDAE), Ser40 (PKRRRASsLSRDAER).
  Evidence (PMID 27149373): Choline kinase beta (CKbeta) is one of the CK isozymes involved in the biosynthesis of phosphatidylcholine.   This study provides evidence for CKβ phosphorylation by protein kinase A (PKA). Phosphorylation sites were located on CKβ residues serine-39 and serine-40 as determined by mass spectrometry and site-directed mutagenesis. Phosphorylation increased the catalytic efficiencies for the substrates choline and ATP about 2-fold, without affecting ethanolamine phosphorylation, and the S39D/S40D CKβ phosphorylation mimic behaved kinetically very similar.